Ligand: [111In,90Y]DOTA-LAN
Type: peptide

Targets:
1. SST2 receptor [SSTR2] (agonist, full agonist; pIC50 7.6; human; PMID 12937948)
2. SST3 receptor [SSTR3] (agonist, full agonist; pIC50 6.5; human; PMID 12937948)
3. SST5 receptor [SSTR5] (agonist, full agonist; pIC50 7.8; human; PMID 12937948)